Curated chemical-gene interactions, Comparative Toxicogenomics Database
Organism: Rattus norvegicus

Effects on cell and tissue processes:
- the compound results in increased positive regulation of apoptotic process, in Heart Ventricles, Myocytes, Cardiac, Cells, Cultured (PMID 10532951)

Compound: S-nitroso-N-acetylcysteine (MeSH C024940)
